Pathway figure: Metabolic channeling of glucose within a highly glycolytic tumor cell
Paper: Hexokinase-2 bound to mitochondria: Cancer's stygian link to the “Warburg effect” and a pivotal target for effective therapy. Saroj P. Mathupala, et al. Semin Cancer Biol. ;19(1):17-24. PMC2714668, F1

Caption: Metabolic channeling of glucose within a highly glycolytic tumor cell. Glucose brought across the plasma-membrane by glucose transporters is rapidly phosphorylated by HK-2 bound to VDAC located on the outer mitochondrial membrane. VDAC channels ATP generated by the ATP Synthasome complex (ATP synthase; adenine nucleotide translocator, ANT; inorganic phosphate carrier, PiC) on the inner mitochondrial membrane, facilitating direct access of ATP to VDAC-bound HK-2. To maintain the high rate of glycolytic metabolism in tumors, and their proliferation capacity, the product G-6-P rapidly distributes primarily across two key metabolic routes; (a) entry of G-6-P into the pentose–phosphate shunt for biosynthesis of nucleic-acid precursors, and (b) conversion of the G-6-P via the glycolytic pathway to pyruvic acid. Most of the pyruvic acid is reduced to lactic acid and transported out of the tumor cell via lactate transporters {B}. This promotes an unfavorable environment for the surrounding normal cells with concomitant regeneration of NAD+ within the cells to maintain glycolysis. Some pyruvate is directed to mitochondria across VDAC and via the “as-yet-uncharacterized” pyruvate transporter on the inner mitochondrial membrane {A}. This provides substrates for the tri-carboxylic acid (TCA) cycle for energy generation, as well as lipid and amino acid biosynthesis (not shown).
